Text mining of the figure suggests these Homo sapiens genes: TSC2, TFEB, ATG5, ATG12, ATG3, ULK1

Caption: Regulation of autophagy by mTORC1 and AMPK. AMPK and mTORC1 collaboratively regulate ULK1 to induce autophagy in response to cellular nutrient levels. AMPK activation inhibits mTORC1 phosphorylation and promotes ULK1 phosphorylation, and activated ULK1 initiates autophagy. Reduced mTORC1 activity dephosphorylates ULK1, thereby activating the ULK1 complex to initiate autophagy. AMPK inhibits mTORC1 activation by directly phosphorylating TSC2. AMPK can directly phosphorylate mTOR1, thereby inhibiting the mTOR signaling pathway. mTORC1 can affect autophagy by directly regulating class III phosphatidylinositol 3-kinase complex I activity. mTORC1 can participate in the regulation of autophagosome formation through TFEB, WIPI2 and p300. ATG, autophagy-related proteins; AMPK, adenosine monophosphate-activated protein kinase; ER, endoplasmic reticulum; LC3, microtubule-associated protein 1A/1B-light chain 3; LC3-I, the cytosolic form of LC3; LC3-II, the conjugate form of LC3-I with phosphatidylethanolamine; mTORC1, mechanistic target of rapamycin complex 1; TSC, tuberous sclerosis complex; ULK1, unc51-like kinase 1
Paper: The role of autophagy in fibrosis: Mechanisms, progression and therapeutic potential (Review). Yongxin Chen, et al. Int J Mol Med. 2025 Apr;55(4). PMC11878481, F1
Pathway figure: Autophagy by mTORC1 and AMPK
